SRGAP3 (SLIT-ROBO Rho GTPase activating protein 3)
Signalling relations curated in SPIKE. Organism: Homo sapiens.

- Member of: RhoGAPs (family)
- Interacts with: FASLG [PMID 19807924]; TNIK (Y2H) [PMID 17145710]